The Dermaseptin (Dermaseptin) Family (TC 1.C.52)
================================================

Transporter Classification Database family. Class 1: Channels/Pores; subclass 1.C: Pore-Forming Toxins (Proteins and Peptides). Superfamily: Cecropin Superfamily. 40 transport systems.

1.C.52.1.1  Dermaseptin B1 precursor
  Example: Amphibians Dermaseptin B1 of Phyllomedusa bicolor
  Substrates: ion
  Protein: P80282 - Dermaseptin-B1 - Phyllomedusa bicolor (Two-colored leaf frog) (Rana bicolor) - Secreted
  PMIDs: 8074751, 8306981
  Pfam: PF03032

1.C.52.1.2  Brevinin 2EF precursor Amphibians Brevinin-2EF of Rana esculenta
  Substrates: ion
  Protein: P40842 - Brevinin-2Ef - Pelophylax lessonae (Pool frog) (Rana lessonae) - Secreted
  PMIDs: 8163497
  Pfam: PF08023, PF03032

1.C.52.1.3  Gaegurin-4 precursor Amphibians Gaegurin-4 of Rana rugosa
  Substrates: ion
  Protein: GGN4 (P80398) - Gaegurin-4 - Glandirana rugosa (Japanese wrinkled frog) (Rana rugosa) - Secreted
  Structures: 2G9L
  PMIDs: 11004488, 7999137, 17141187
  Pfam: PF08023, PF03032

1.C.52.1.4  Esculentin-1b precursor Amphibians Esculentin-1b of Rana esculenta
  Substrates: ion
  Protein: P40844 - Esculentin-1B - Pelophylax lessonae (Pool frog) (Rana lessonae) - Secreted
  PMIDs: 8163497
  Pfam: PF08023, PF03032

1.C.52.1.5  Temporin G precursorAmphibiansTemporin G precursor of Rana temporaria
  Substrates: ion
  Protein: P79875 - Temporin-1Tg - Rana temporaria (European common frog) - Secreted
  PMIDs: 9022710
  Pfam: PF03032

1.C.52.1.6  Temporin B precursorAmphibiansTemporin B precursor of Rana temporaria
  Substrates: ion
  Protein: P79874 - Temporin-1Tb - Rana temporaria (European common frog) - Secreted
  Structures: 6GIJ, 6GIL
  PMIDs: 9022710
  Pfam: PF03032

1.C.52.1.7  Ranatuerin-2P precursorAmphibiansRanatuerin-2P precursor of Rana pipiens
  Substrates: ion
  Protein: Q8QFQ4 - Ranatuerin-2P - Lithobates pipiens (Northern leopard frog) (Rana pipiens) - Secreted
  PMIDs: 12413397, 10651828
  Pfam: PF08023, PF03032

1.C.52.1.8  Tryptophyllin-1 precursorAmphibiansTryptophyllin-1 precursor of Pachymedusa dacnicolor
  Substrates: ion
  Protein: P83455 - Tryptophyllin-1 - Agalychnis dacnicolor (Giant Mexican leaf frog) (Pachymedusa dacnicolor) - Secreted
  PMIDs: 14687697
  Pfam: PF03032

1.C.52.1.9  Caerin 1.1.5 precursor; similar to maculatin 1.1 of Litoria genimaculata (1.C.76.1.1) (Fernandez et al., 2008; Mechler et al., 2007).
  Example: Caerin 1.1.5 precursor of Litoria caerulea [Amphibians]
  Substrates: ion
  Protein: Q800R2 - Caerin-1.1 - Pelodryas caerulea (Green tree frog) (Litoria caerulea) - Secreted
  PMIDs: 12709067
  Pfam: PF03032, PF07440

1.C.52.1.10  PBN1 precursorAmphibiansPBN1 precursor of Phyllomedusa bicolor
  Substrates: ion
  Protein: Q800R3 - Phylloseptin-B1 - Phyllomedusa bicolor (Two-colored leaf frog) (Rana bicolor) - Membrane / Multi-pass membrane protein
  PMIDs: 12709067
  Pfam: PF03032

1.C.52.1.11  Preprofallaxidin-6 (green tree frog) (71% identical to 1.C.52.1.9). The NMR structure of the mature peptide (Fallaxidin 4.1a) reveals a helical structure in detergent solultions. Pore formation is established (Sherman et al. 2009).
  Example: Fallaxidin of Litoria fallax (B5LUQ8) [Amphibians]
  Substrates: ion
  Protein: B5LUQ8 - Preprofallaxidin-6 - Drymomantis fallax (Eastern dwarf tree frog) (Litoria fallax) - Secreted
  PMIDs: 18803332
  Pfam: PF03032

1.C.52.1.12  Phylloseptin-7 (orange legged leaf frog) (81% identical to 1.C.52.1.10).
  Example: Phylloseptin of Phyllomedusa hypochondrialis (P84572) [Amphibians]
  Substrates: ion
  Protein: psn7 (P84572) - Phylloseptin-H5 - Pithecopus hypochondrialis (Orange-legged leaf frog) (Phyllomedusa hypochondrialis) - Secreted
  PMIDs: 16713656, 16963159
  Pfam: PF03032

1.C.52.1.13  Raniseptin-1 (55% identical to 1.C.52.1.1).
  Example: Raniseptin-1 of Hypsiboas raniceps (P86037) [Amphibians]
  Substrates: ion
  Protein: P86037 - Raniseptin-1 - Boana raniceps (Chaco tree frog) (Hyla roeschmanni) - Secreted
  PMIDs: 18976634
  Pfam: PF03032

1.C.52.1.14  Kininogen-1 (71% identical to 1.C.52.1.10).
  Example: Kininogen-1 of Phyllomedusa sauvagei (Q800F1). [Amphibians]
  Substrates: ion
  Protein: Q800F1 - Kininogen-1 - Phyllomedusa sauvagii (Waxy monkey tree frog) - Secreted
  PMIDs: 14612182
  Pfam: PF03032

1.C.52.1.15  Vespakinin-M precursor (also homologous to Melittin)
  Example: Vespakinin of Vespa magnifica (Q0PQX8) [Wasps]
  Substrates: ion
  Protein: Q0PQX8 - Vespakinin-M - Vespa magnifica (Hornet) - 1 TMS - Membrane / Multi-pass membrane protein
  PMIDs: 16870147

1.C.52.1.16  Brevienin-1E of 71 aas
  Example: Brevenin-iE of Pelophylex esulentus [Amphibians (frog)]
  Substrates: ion
  Protein: P32412 - Brevinin-1E - Pelophylax lessonae (Pool frog) (Rana lessonae) - 1 TMS - Secreted

1.C.52.1.17  Ranakinin-N of 58 aas
  Example: Ranakinin-N of Hylarana nigrovittata [Amphibians (frog)]
  Substrates: ion
  Protein: P86093 - Ranakinin-N - Hylarana nigrovittata (Black-striped frog) (Sylvirana nigrovittata) - Secreted

1.C.52.1.18  Prepromelittin amphibian defense peptide
  Example: Prepromelittin of Rana andersonii (E3SZK1) [Amphibians]
  Substrates: ion
  Protein: E3SZK1 - Prepromelittin-RA1 peptide - Rana andersonii (golden crossband frog) - 2 TMS
  Pfam: PF03032, PF01372

1.C.52.1.19  Rufosusi-spotted torrent frog Amolopin-3a anti-microbial peptide
  Example: Amolopin-3a of Amolops loloensis (A6XFB5) [Amphibians]
  Substrates: ion
  Protein: A6XFB5 - Amolopin-3a antimicrobial peptide - Amolops loloensis (rufous-spotted torrent frog)
  Pfam: PF03032

1.C.52.1.20  Demaseptin-1
  Example: Dermaseptin-1 of Phyllomedusa hypochondrialis (P84596) [Amphibians]
  Substrates: ion
  Protein: P84596 - Dermaseptin-H3 - Pithecopus hypochondrialis (Orange-legged leaf frog) (Phyllomedusa hypochondrialis) - Secreted
  PMIDs: 16844081, 16963159
  Pfam: PF03032, PF12121

1.C.52.1.21  Brevinin-2HS of 70 aas and 2 TMSs.
  Example: Brevinin-2HS of Odorrana schmackeri (Schmacker's frog) (Rana schmackeri) [Animals]
  Substrates: ion
  Protein: B4ERK4 - Brevinin-2HS - Odorrana schmackeri (Schmacker's frog) - Secreted

1.C.52.1.22  Rhacophorin-2 of 72 aas and 2 TMSs.
  Example: Rhacophori-2 of Rhacophorus feae (Thao whipping frog) [Animals]
  Substrates: ion
  Protein: F1AQK4 - Rhacophorin-2 antimicrobial peptide - Rhacophorus feae (Thao whipping frog) - Secreted

1.C.52.1.23  Hainanensin-1 of 67 aas and 2 TMSs
  Example: Hainanensin-1 of Odorrana hainanensis (Odor frog) (Rana hainanensis) [Animals]
  Substrates: ion
  Protein: E7EKC9 - Hainanensin-1 antimicrobial peptide - Odorrana hainanensis (Odor frog) - 2 TMS - Secreted

1.C.52.1.24  Amurin-1 of 70 aas and 2 TMSs
  Example: Amurin-1 of Rana amurensis (Korean brown frog) [Animals]
  Substrates: ion
  Protein: A0AAS1 - Amurin-1 protein - Rana amurensis (Korean brown frog) - Secreted

1.C.52.1.25  Viridimin-1 of 66 aas and 2 TM
  Example: Viridimin-1 of Amolops viridimaculatus (Dahaoping sucker frog) [Animals]
  Substrates: ion
  Protein: I6R7G7 - Viridimin-1 - Amolops viridimaculatus (Dahaoping sucker frog) - Secreted

1.C.52.1.26  Amolopin-1a of 70 aas
  Example: Amolopin-1a of Amolops loloensis (rufous-spotted torrent frog) [Animals]
  Substrates: ion
  Protein: A0SN38 - Brevinins-ALa - Amolops loloensis (Lolokou Sucker Frog) (Staurois loloensis) - Secreted

1.C.52.1.27  Andersonin of 72 aas
  Example: Andersonin of Odorrana andersonii (golden crossband frog) [Animals]
  Substrates: ion
  Protein: E3SZQ2 - Andersonin-N2 peptide - Odorrana andersonii (golden crossband frog) - 2 TMS - Secreted

1.C.52.1.28  Lividin-1 of 68 aas
  Example: Lividin-1 of Odorrana livida (green cascade frog) [Animals]
  Substrates: ion
  Protein: Q2UXR4 - Lividin-1 - Odorrana livida (Green mountain frog) (Polypedates lividus) - Secreted

1.C.52.1.29  Kunyuenin of 62 aas
  Example: Kunyuenin of Rana kunyuensis [Animals]
  Substrates: ion
  Protein: V9MH43 - Antimicrobial peptide Kunyuenin - Rana kunyuensis - Secreted

1.C.52.1.30  Japonicin-1Ja of 61 aas
  Example: Japonicin-1Ja of Rana japonica (Japanese reddish frog) [Animals]
  Substrates: ion
  Protein: E3WH21 - Japonicin-1Ja - Rana japonica (Japanese reddish frog) - Secreted

1.C.52.1.31  Limnonectin-1Fa of 62 aas
  Example: Limnonectin-1Fa of Limnonectes fujianensis (Fujian large-headed frog) [Animals]
  Substrates: ion
  Protein: F4N9N4 - Limnonectin-1Fa - Limnonectes fujianensis (Fujian large-headed frog) - Secreted

1.C.52.1.32  Jingdongin-1 of 63 aas
  Example: Jingdongin-1 of Amolop jingdongensis (Chinese torrent frog) [Animals]
  Substrates: ion
  Protein: K7ZGS2 - Jingdongin-1 - Amolops jingdongensis (Chinese torrent frog) - Secreted

1.C.52.1.33  Frenatin-3 of 68 aas
  Example: Frenatin-2 of Litoria infrafrenata (Giant tree frog) (White-lipped tree frog) [Animals]
  Substrates: ion
  Protein: Q571V5 - Frenatin-3 - Sandyrana infrafrenata (White-lipped tree frog) (Litoria infrafrenata) - 1 TMS - Secreted

1.C.52.1.34  Antimicrobial peptide odorranain B4 of 63 aas. A 15 aa disulfide bonded peptide, ORB-1 (LKGCWTKSIPPKPCF), too short to pass through a membrane, forms anion selective channels (Hu et al. 2015).
  Example: odorranain B4 of Odorrana grahami (Yunnanfu frog) (Rana grahami) [Animals]
  Substrates: anion
  Protein: D0PRC0 - Antimicrobial peptide odorranain B4 - Odorrana grahami (Yunnanfu frog) - Secreted

1.C.52.1.35  Pore-forming Ocellatin-PT1 of 66 aas (Gusmão et al. 2017).
  Example: Ocellatin-PT1 of Leptodactylus pustulatus (Ceara white-lipped frog)
  Substrates: molecule
  Protein: C0HJZ6 - Ocellatin-PT1 - Leptodactylus pustulatus (Ceara white-lipped frog) (Entomoglossus pustulatus) - Secreted

1.C.52.1.36  Dybowskin-1ST antimicrobial peptide of 59 aas. It has an N-terminal TMS with a largely hydrophilic central region with an α-helical structure. It promotes wound healing and effectively inhibits the growth of Escherichia coli and Staphylococcus aureus (Liu et al. 2021).
  Example: antimicrobial peptide of Rana dybowskii (Dybovsky's frog) (Korean brown frog)
  Protein: D3X8H9 - Dybowskin-1ST - Rana dybowskii (Dybovsky's frog) - Secreted

1.C.52.1.37  Dermaseptin S1, Drs1, of 79 aas and 1 or 2 TMSs with the first N-terminal TMS being more hydrophobic than the second C-terminal TMS. The central region is very hydrophilic. It is 90% identical to Dermaseptin B1 (TC# 1.C.52.1.1) at the sequence level. It shows antimicrobial activity with potent activity against Gram-positive and Gram-negative bacteria, fungi and protozoa (Mor et al. 1991, Mor and Nicolas 1994). It also stimulates the microbicidal activity of polymorphonuclear leukocytes (Ammar et al. 1998) and may act by disturbing membrane functions with its amphipathic structure (Mor and Nicolas 1994).
  Substrates: ion
  Protein: P24302 - Dermaseptin-S1 - Phyllomedusa sauvagii (Waxy monkey tree frog) - Secreted

1.C.52.2.1  Ceratotoxin A, CtxA, of 72 aas and 2 TMSs. It forms one of the largest pores among the group of ceratotoxins (Mayer et al. 2019).
  Example: CtxA of Ceratitis capitata (medfly) (P36190) [Insects]
  Substrates: ion
  Protein: CTXA1 (P36190) - Ceratotoxin-A - Ceratitis capitata (Mediterranean fruit fly) (Tephritis capitata) - 2 TMS - Secreted
  PMIDs: 7890755, 8353519

1.C.52.2.2  Ceratotoxin-B of 29 aas, corresponding to the C-terminal region of Ceratotoxin A.
  Example: Ceratotoxin-B of Ceratitis capitata (Mediterranean fruit fly)
  Protein: CTXB (P36191) - Ceratotoxin-B - Ceratitis capitata (Mediterranean fruit fly) (Tephritis capitata) - Secreted

1.C.52.2.3  Ceratotoxin 2 of 40 aas and 1 N-terminal TMS.
  Example: Ceretotoxin 2 of Ceratitis rosa (Natal fruit fly)
  Protein: CAC43787.1 - ceratotoxin 2, partial - Ceratitis rosa - 1 TMS